Pathway: heme A biosynthesis
Organism: Nitrobacter hamburgensis (strain DSM 10229 / NCIMB 13809 / X14)

Class: Porphyrin-containing compound metabolism

Sub-pathway: heme A from heme O
Step 1 of 1: Heme A synthase, gene ctaA (Nham_2460), UniProt Q1QKJ7, EC 1.17.99.9
  Fe(II)-heme o + 2 A + H2O => Fe(II)-heme a + 2 AH2 [RHEA:63388]
  Cofactors: heme b
  Location: Cell membrane; Multi-pass membrane protein
  Evidence for the pathway: by sequence model
